ybyB
Bacillus subtilis 168, DBTBS 4.1

Genes
Genes Synonyms Direction Genome position Function COG ID
ybyB
- 230819..231079

 

Operon evidence: Northern blotting (0.3 kb transcript); upstream and downstream genes are in the opposite direction.
Reference: BSORF

Promoters

No Data

Terminator

Terminator sequence Absolute position Position from stop codon Free energy [kcal/mol] Downstream of
AAAAAGCTCTCTTCGATAAAGGAAGAGAGCTTTTTAATTTAACTT
     >>>>>>>>>       <<<<<<<<<
230787..230811
8..32
-16.1
ybyB
